Increased, ER binding to T.F. to DNA (non-classical pathway) leads to Increase, Cell Proliferation (Epithelial Cells)
Key event relationship 1251, AOP-Wiki
Upstream event: Increased, ER binding to T.F. to DNA (non-classical pathway)
Downstream event: Increase, Cell Proliferation (Epithelial Cells)

Part of:
- Estrogen receptor activation leading to breast cancer (AOP 200)